16alpha,17beta-estriol + UDP-alpha-D-glucuronate = 16alpha,17beta-estriol 3-O-(beta-D-glucuronate) + UDP + H(+)
Rhea reaction RHEA:52468

Left side:
- 16alpha,17beta-estriol [estriol]: CHEBI:27974; formula C18H24O3, charge 0; SMILES C[C@]12CC[C@@H]3c4ccc(O)cc4CC[C@H]3[C@@H]1C[C@@H](O)[C@@H]2O
- UDP-alpha-D-glucuronate [UDP-α-D-glucuronate(3−)]: CHEBI:58052; formula C15H19N2O18P2, charge -3; SMILES O=C([O-])[C@H]1O[C@H](OP(=O)([O-])OP(=O)([O-])OC[C@H]2O[C@@H](n3ccc(=O)[nH]c3=O)[C@H](O)[C@@H]2O)[C@H](O)[C@@H](O)[C@@H]1O
Right side:
- 16alpha,17beta-estriol 3-O-(beta-D-glucuronate) [estriol 3-O-(β-D-glucuronide)(1−)]: CHEBI:136649; formula C24H31O9, charge -1; SMILES C[C@]12CC[C@@H]3c4ccc(O[C@@H]5O[C@H](C(=O)[O-])[C@@H](O)[C@H](O)[C@H]5O)cc4CC[C@H]3[C@@H]1C[C@@H](O)[C@@H]2O
- UDP [UDP(3−)]: CHEBI:58223; formula C9H11N2O12P2, charge -3; SMILES O=c1ccn([C@@H]2O[C@H](COP(=O)([O-])OP(=O)([O-])[O-])[C@@H](O)[C@H]2O)c(=O)[nH]1
- H(+) [hydron]: CHEBI:15378; formula H, charge 1; SMILES [H+]
Reaction SMILES (left to right): [H][C@@]12CCC3=C(C=CC(O)=C3)[C@@]1([H])CC[C@]1(C)[C@@H](O)[C@H](O)C[C@@]21[H].O=C1C=CN([C@@H]2O[C@H](COP(=O)([O-])OP(=O)([O-])O[C@H]3O[C@H](C(=O)[O-])[C@@H](O)[C@H](O)[C@H]3O)[C@@H](O)[C@H]2O)C(=O)N1>>[H][C@@]12CCC3=C(C=CC(O[C@@H]4O[C@H](C(=O)[O-])[C@@H](O)[C@H](O)[C@H]4O)=C3)[C@@]1([H])CC[C@]1(C)[C@@H](O)[C@H](O)C[C@@]21[H].O=C1C=CN([C@@H]2O[C@H](COP(=O)([O-])OP(=O)([O-])[O-])[C@@H](O)[C@H]2O)C(=O)N1.[H+]
Status: approved, chemically balanced.
Gene Ontology function: GO:0015020 glucuronosyltransferase activity
Specific form of: alcohol glucuronate acceptor + UDP-alpha-D-glucuronate = a beta-D-glucuronoside + UDP + H(+) (RHEA:63692)

Enzymes curated in Swiss-Prot (1 proteins, 1 organisms):
- Homo sapiens (Human): UGT1A10, UDP-glucuronosyltransferase 1A10 (Q9HAW8; physiological direction left-to-right; experimental; PMID:23288867)

Literature: PMID:23288867
